MNXR143224: Mannose inositol P 2 ceramide synthase ceramide 3 26C (yeast specific)

Reaction: 1 2 Diacylglycerol (yeast specific) + Mannose inositol P 2 ceramide ceramide 3 26C (yeast specific) = Mannose inositol phosphorylceramide ceramide 3 26C + Phosphatidyl 1D myo inositol (yeast specific)
Not balanced or not checked.
Compounds:
- 1 2 Diacylglycerol (yeast specific) (MNXM1012; biggM:12dgr_SC)
- Mannose inositol P 2 ceramide ceramide 3 26C (yeast specific) (MNXM19196; biggM:mip2c326_SC)
- Mannose inositol phosphorylceramide ceramide 3 26C (MNXM12213; biggM:mipc326_SC)
- Phosphatidyl 1D myo inositol (yeast specific) (MNXM2273; biggM:ptd1ino_SC)

The same reaction in each source database:
- BiGG MIP2CS326_SC (Mannose inositol P 2 ceramide synthase ceramide 3 26C (yeast specific)): 0.01 1 2 Diacylglycerol  yeast specific C3540H6644O500 + 0.01 Mannose  inositol P 2 ceramide  ceramide 3  26C   yeast specific C6200H11900N100O2600P200 = 0.01 Mannose inositol phosphorylceramide  ceramide 3  26C  C5600H10900N100O1800P100 + 0.01 Phosphatidyl 1D myo inositol  yeast specific C4140H7644O1300P100
